Compound: 3-Methoxy-4',5-dihydroxy-trans-stilbene
KEGG compound C20154

[Properties]
  Formula: C15H14O3
  Exact mass: 242.0943
  Mol weight: 242.27

[Reactions]
  S-Adenosyl-L-methionine + Resveratrol <=> S-Adenosyl-L-homocysteine + 3-Methoxy-4',5-dihydroxy-trans-stilbene (R09870, EC 2.1.1.240)
  S-Adenosyl-L-methionine + 3-Methoxy-4',5-dihydroxy-trans-stilbene <=> S-Adenosyl-L-homocysteine + Pterostilbene (R09871, EC 2.1.1.240)

[Cross-references]
  PubChem: 135626614
  PDB-CCD: 8KZ[PDBj]
